EC 4.2.3.111: (-)-alpha-terpineol synthase

Reaction catalysed:
- (2E)-geranyl diphosphate + H2O = (S)-alpha-terpineol + diphosphate
Comments:
- The enzyme has been characterized from Vitis vinifera (grape).
- Also forms some 1,8-cineole and traces of other monoterpenoids.
Class: Lyases (EC 4.-.-.-) > Carbon-oxygen lyases (EC 4.2.-.-) > Acting on phosphates (EC 4.2.3.-)
Rhea reactions: (2E)-geranyl diphosphate + H2O = (S)-alpha-terpineol + diphosphate (RHEA:32551)
Cofactors recorded on its proteins: Mg(2+) (10), Mn(2+) (9)
Pathways recorded on its proteins:
- Secondary metabolite biosynthesis; terpenoid biosynthesis (9)
- Terpene metabolism; oleoresin biosynthesis (3)

Swiss-Prot proteins (10 in 10 organisms):
- Magnolia grandiflora (Southern magnolia): B3TPQ7
- Nicotiana alata (Winged tobacco) (Persian tobacco): TER (H6WZF2)
- Nicotiana langsdorffii (Langsdorff's tobacco): TER (H2ELN1)
- Nicotiana suaveolens (Australian tobacco): CIN (A5Y5L5)
- Pinus banksiana (Jack pine) (Pinus divaricata): TPS-Aterp (R9QMR5)
- Pinus contorta (Shore pine) (Lodgepole pine): TPS-1,8cin (R9QMZ0)
- Pinus taeda (Loblolly pine): PT10 (Q84KL4)
- Salvia fruticosa (Greek sage): CinS1 (A6XH05)
- Vitis vinifera (Grape): Q6PWU2
- Zea mays (Maize): TPS26 (A0A1D6LTV0)
